Pathway figure: Uptake and metabolic pathway of lignin-derived aromatic acids in S
Paper: Uptake system of lignin-derived aromatic acids in promising Sphingomonadaceae strains for lignin valorization through biological funneling. Masaya Fujita, et al. Sci Rep. 2025;15(NA). PMC12223119, F1
Possible Homo sapiens genes, matched automatically to the figure's text: FLVCR1, SCN2A, KRT90P, LIG1, LRIG1, PDC, PNKD

Caption: The uptake and metabolic pathway of lignin-derived aromatic acids in S. lignivorans SYK-6. Enzymes: LigM, VA/3MGA O-demethylase; LigA and B, small and large subunits of PCA 4,5-dioxygenase; LigC, CHMS dehydrogenase; DesA, SA O-demethylase; DesZ, 3MGA 3,4-dioxygenase; PobA, HBA hydroxylase. Compounds: FA, ferulic acid; SA, syringic acid; 3MGA, 3-O-methylgallic acid; GA, gallic acid; VA, vanillic acid; PCA, protocatechuic acid; HBA, p-hydroxybenzoic acid; PDC, 2-pyrone-4,6-dicarboxylic acid; OMA, 4-oxalomesaconic acid
